Curated chemical-gene interactions, Comparative Toxicogenomics Database
Organism: Canis lupus lupus

The compound results in increased expression of mRNA:
- ACTA2, GSDMD, IL18, IL1B, NLRP3, PYCARD, TGFB1, VIM (PMID 34676619)

The compound results in increased expression of protein:
- ACTA2, GSDMD, NLRP3, PYCARD, TGFB1, VIM (PMID 34676619)

Interactions in context:
- Selenomethionine inhibits the reaction [the compound results in increased expression of ACTA2 mRNA] (PMID 34676619)
- Selenomethionine inhibits the reaction [the compound results in increased expression of ACTA2 protein] (PMID 34676619)
- the compound results in increased expression of and results in increased cleavage of CASP1 protein (PMID 34676619)
- Selenomethionine inhibits the reaction [the compound results in increased expression of and results in increased cleavage of CASP1 protein] (PMID 34676619)
- Selenomethionine inhibits the reaction [the compound results in increased expression of GSDMD mRNA] (PMID 34676619)
- Selenomethionine inhibits the reaction [the compound results in increased expression of GSDMD protein] (PMID 34676619)
- the compound results in increased expression of and results in increased cleavage of IL18 protein (PMID 34676619)
- Selenomethionine inhibits the reaction [the compound results in increased expression of and results in increased cleavage of IL18 protein] (PMID 34676619)
- Selenomethionine inhibits the reaction [the compound results in increased expression of IL18 mRNA] (PMID 34676619)
- the compound results in increased expression of and results in increased cleavage of IL1B protein (PMID 34676619)
- Selenomethionine inhibits the reaction [the compound results in increased expression of and results in increased cleavage of IL1B protein] (PMID 34676619)
- Selenomethionine inhibits the reaction [the compound results in increased expression of IL1B mRNA] (PMID 34676619)
- Selenomethionine inhibits the reaction [the compound results in increased expression of NLRP3 mRNA] (PMID 34676619)
- Selenomethionine inhibits the reaction [the compound results in increased expression of NLRP3 protein] (PMID 34676619)
- Selenomethionine inhibits the reaction [the compound results in increased expression of PYCARD mRNA] (PMID 34676619)
- Selenomethionine inhibits the reaction [the compound results in increased expression of PYCARD protein] (PMID 34676619)
- Selenomethionine inhibits the reaction [the compound results in increased expression of TGFB1 mRNA] (PMID 34676619)
- Selenomethionine inhibits the reaction [the compound results in increased expression of TGFB1 protein] (PMID 34676619)
- Selenomethionine inhibits the reaction [the compound results in increased expression of VIM mRNA] (PMID 34676619)
- Selenomethionine inhibits the reaction [the compound results in increased expression of VIM protein] (PMID 34676619)

Effects on cell and tissue processes:
- the compound results in decreased cellular metabolic process, in Madin Darby Canine Kidney Cells (PMID 34676619)
- Selenomethionine inhibits the reaction [the compound results in decreased cellular metabolic process], in Madin Darby Canine Kidney Cells (PMID 34676619)
- the compound results in increased lactate dehydrogenase activity, in Madin Darby Canine Kidney Cells (PMID 34676619)
- Selenomethionine inhibits the reaction [the compound results in increased lactate dehydrogenase activity], in Madin Darby Canine Kidney Cells (PMID 34676619)
- the compound affects reactive oxygen species metabolic process, in Madin Darby Canine Kidney Cells (PMID 34676619)
- [the compound affects reactive oxygen species metabolic process] which results in increased abundance of Reactive Oxygen Species, in Madin Darby Canine Kidney Cells (PMID 34676619)
- Selenomethionine inhibits the reaction [[the compound affects reactive oxygen species metabolic process] which results in increased abundance of Reactive Oxygen Species], in Madin Darby Canine Kidney Cells (PMID 34676619)

Compound: ochratoxin A (MeSH C025589)
